Metixene Drug Metabolism (SMP0130876)

Organism: Homo sapiens
Category: Metabolic

Summary
Metixene is a drug that is not metabolized by the human body as determined by current research and biotransformer analysis. Metixene passes through the liver and is then excreted from the body mainly through the kidney.

Proteins
Solute carrier organic anion transporter family member 1B1 (SLCO1B1, Q9Y6L6)

Compounds and other labels in the diagram
Liver; Metixene

References
PMID 29126136, PMID 10358072, PMID 10601278, PMID 10644574